# Casein kinase II complex, CKA2 variant
Organism: Saccharomyces cerevisiae S288C
Complex Portal accession: CPX-770
Also called: Protein kinase CK2 variant 3; CK2; CK-2; CKII; casein kinase 2; casein kinase II; CSK22-CSK2B-CSK2C complex
Assembly: Heterotetramer

CK2 is involved in regulation of cell cycle progression, presumably through phosphorylation of target proteins. CK2 may also have role(s) in inhibiting apoptosis.Phosphorylates serine or threonine residues proximal to acidic amino acids (consensus Ser-Xaa-Xaa-Acidic where acidic residue may be Glu, Asp, pSer or pTYr). Thought to be a dual-specificity kinase in yeast, also able to phosphorylate tyrosine residues, although with less favourable kinetic parameters. ATP or GTP can serve as a phosphate donor. Disruption of CKA1 or CKA2 is not lethal, but disruption of both is synthetic lethal. CKA1 and CKA2 functional overlap is not complete, as yeast with temperature sensitive alleles of CKA1 or CKA2 display distinct phenotypes and different combinations of CKA subunits affect substrate specificity and sub-cellular localization. Disruption of CKB1 or CKB2 causes sensitivity to NaCl and LiCl. Disruption of both CKB1 and CKB2 is not synthetic lethal, although the regulatory subunits are responsible for the structural integrity of the holoenzyme. Much of CK2B is phosphorylated on autophosphorylation site and also in a cell cycle-dependent manner.

Properties: Km for ATP=8.5uM, KM for GTP=70uM. MW = 140,000–145,000 Da CK2 isoenzymes composed of catalytic alpha and/or alpha-prime subunits with homodimers of regulatory beta2 or beta-prime2 subunits are apparently not formed.

Gene Ontology: regulation of cell cycle (GO:0051726); protein serine/threonine kinase activity (GO:0004674); ATP binding (GO:0005524); GTP binding (GO:0005525); protein kinase CK2 complex (GO:0005956)

Components:
CKA2 (Casein kinase II subunit alpha', UniProt P19454), 2 copies
CKB2 (Casein kinase II subunit beta', UniProt P38930), 1 copy
CKB1 (Casein kinase II subunit beta, UniProt P43639), 1 copy

EC: 2.7.11.1
Rhea reactions: RHEA:46608, RHEA:17989
Evidence: biological system reconstruction evidence based on inference from background scientific knowledge used in manual assertion (ECO:0005547)
References: PMID 16607517, PMID 12396231